MNXR198491: 2-methyl-6-phytylbenzoquinone methyltransferase

Reaction: S-adenosyl-L-homocysteine (MNXM1102167) + 2,3-dimethyl-6-phytylbenzene-1,4-diol (MNXM4266) = S-adenosyl-L-methionine (MNXM1363767) + 2-Methyl-6-phytylquinol (MNXM1369059)
Not balanced or not checked.
EC numbers: 2.1.1.295 (2-methyl-6-phytyl-1,4-hydroquinone methyltransferase)

The same reaction in each source database:
- BiGG MPBQ (2-methyl-6-phytylbenzoquinone methyltransferase): S-Adenosyl-L-homocysteine + H+ + 2,3-Dimethyl-5-phytylquinol = S-Adenosyl-L-methionine + 2-Methyl-6-phytylquinol
- BiGG MPQMT (2-methyl-6-phytylquinol methyltransferase): S-Adenosyl-L-homocysteine + 2,3-Dimethyl-5-phytylquinol + H+ = S-Adenosyl-L-methionine + 2-Methyl-6-phytylquinol
